quercetin + UDP-beta-L-rhamnose = quercitrin + UDP + H(+)
Rhea reaction RHEA:61160

Participants:
- quercetin [quercetin-7-olate]: CHEBI:57694; formula C15H9O7, charge -1; SMILES O=c1c(O)c(-c2ccc(O)c(O)c2)oc2cc([O-])cc(O)c12
- UDP-beta-L-rhamnose [UDP-β-L-rhamnose(2−)]: CHEBI:83836; formula C15H22N2O16P2, charge -2; SMILES C[C@@H]1O[C@H](OP(=O)([O-])OP(=O)([O-])OC[C@H]2O[C@@H](n3ccc(=O)[nH]c3=O)[C@H](O)[C@@H]2O)[C@H](O)[C@H](O)[C@H]1O
- quercitrin [quercitrin-7-olate]: CHEBI:58192; formula C21H19O11, charge -1; SMILES C[C@@H]1O[C@@H](Oc2c(-c3ccc(O)c(O)c3)oc3cc([O-])cc(O)c3c2=O)[C@H](O)[C@H](O)[C@H]1O
- UDP [UDP(3−)]: CHEBI:58223; formula C9H11N2O12P2, charge -3; SMILES O=c1ccn([C@@H]2O[C@H](COP(=O)([O-])OP(=O)([O-])[O-])[C@@H](O)[C@H]2O)c(=O)[nH]1
- H(+) [hydron]: CHEBI:15378; formula H, charge 1; SMILES [H+]
Reaction SMILES (left to right): O=C1C(O)=C(C2=CC(O)=C(O)C=C2)OC2=C1C(O)=CC([O-])=C2.C[C@@H]1O[C@H](OP(=O)([O-])OP(=O)([O-])OC[C@H]2O[C@@H](N3C=CC(=O)NC3=O)[C@H](O)[C@@H]2O)[C@H](O)[C@H](O)[C@H]1O>>C[C@@H]1O[C@@H](O/C2=C(\C3=CC(O)=C(O)C=C3)OC3=CC([O-])=CC(O)=C3C2=O)[C@H](O)[C@H](O)[C@H]1O.O=C1C=CN([C@@H]2O[C@H](COP(=O)([O-])OP(=O)([O-])[O-])[C@@H](O)[C@H]2O)C(=O)N1.[H+]
Status: approved, chemically balanced.
Cross-references: MetaCyc RXN-8267; KEGG R09803

Enzymes curated in Swiss-Prot (1 proteins, 1 organisms):
- Arabidopsis thaliana (Mouse-ear cress): UGT78D1, Flavonol-3-O-rhamnosyltransferase (Q9S9P6; physiological direction left-to-right; experimental; PMID:12900416, PMID:23549747)

Literature: PMID:12900416, PMID:23549747, PMID:29967287
